# The Resistin-like Molecule (RELM) Family (TC 9.B.329)

Transporter Classification Database family. Class 9: Incompletely Characterized Transport Systems; subclass 9.B: Putative transport proteins. 6 transport systems.

9.B.329.1.1  Resistin-like α (RELMα, Retnia, Fizz1, Himf, Pmng1) of 111 aas and 1 N-terminal TMS. This antibacterial resistin-like molecule α (RELMα), a small secreted cysteine-rich protein, is expressed by epidermal keratinocytes and sebocytes and serves as an antimicrobial protein that is required for vitamin-A-dependent resistance to skin infections (Harris et al. 2019).
  Example: Resistin-like α of Mus musculus (Mouse)
  Protein: Retnla (Q9EP95) - Resistin-like alpha - Mus musculus (Mouse)

9.B.329.1.2  ββ
  Example: RELMβ of Homo sapiens [Resistin-like β (RETNLB CCRG, FIZZ2, HXCP2, RETNL2, UNQ408/PRO770 ) if 111 aas and 1 N-terminal TMS. Colon and small intestine-specific secreted cysteine-rich protein. RELMβ levels in necrotizing enterocolitis are higher than controls (Luo et al. 2019).]
  Protein: RETNLB (Q9BQ08) - Resistin-like beta - Homo sapiens (Human)

9.B.329.1.3  Resistin-like gamma (Resistin-like γ, RELMγ, Retnig, Xcp1, of 117 aas and 1 N-terminal TMS. It promotes chemotaxis in myeloid cells (Chumakov et al. 2004).
  Example: RELMγ of Mus musculus
  Protein: Retnlg (Q8K426) - Resistin-like gamma - Mus musculus (Mouse) - Secreted

9.B.329.1.4  Uncharacterized secreted protein of 121 aas and 1 N-terminal TMS.
  Example: UP of Nematostella vectensis
  Protein: XP_001633791.1 - predicted protein - Nematostella vectensis - 1 TMS

9.B.329.1.5  Resistin of 98 aas and 1 TMS.
  Example: Resistin of Equus asinus
  Protein: XP_014717418.1 - PREDICTED: resistin - Equus asinus - 1 TMS

9.B.329.1.6  Resistin of 180 aas and 1 TMS.
  Example: Resistin of Ursus maritimus
  Protein: XP_008709693.1 - PREDICTED: resistin - Ursus maritimus